Regulator: oxymetazoline
Type: chemical
Organism: Homo sapiens
Identifier: CHEBI:7862

Targets:
1. oxymetazoline (chemical) up-regulates the activity of ADRA1A by chemical activation. PMID 7651358
2. oxymetazoline (chemical) up-regulates the activity of ADRA1B by chemical activation. PMID 7651358
3. oxymetazoline (chemical) up-regulates the activity of ADRA1D by chemical activation. PMID 7651358
4. oxymetazoline (chemical) up-regulates the activity of ADRA2A by chemical activation. PMID 9605427
5. oxymetazoline (chemical) up-regulates the activity of ADRA2B by chemical activation. PMID 9605427
6. oxymetazoline (chemical) up-regulates the activity of ADRA2C by chemical activation. PMID 9605427
7. oxymetazoline (chemical) up-regulates the activity of HTR1B by chemical activation. PMID 9632357
8. oxymetazoline (chemical) up-regulates the activity of HTR1D by chemical activation. PMID 9632357